BASS-MONOMER (cpd28703) in ModelSEED biochemistry

Formed in:
- BASR-MONOMER + PHOSPHO-BASS <=> BASS-MONOMER + PHOSPHO-BASR (rxn27733)
Consumed in:
- ATP + BASS-MONOMER <=> ADP + PHOSPHO-BASS (rxn27734)